Piperonyl Butoxide (part 1 of 2)
Mus musculus, Comparative Toxicogenomics Database, MeSH D010882

Piperonyl Butoxide results in increased expression of mRNA:
- Abcc2, Abcc3, Abcc4, Ahr, Atf2, Atf3, Ccng1, CYP2B5, Nfe2l2, Nqo1 (PMID 19690152)
- Bub1, Ccnb2, Cyp1a2, Cyp26a1, Mad2l1, Mcm6 (PMID 30572783)
- Ccnd1, Cyp1a1, Cyp2a5, Cyp2b10, Cyp2b9, Por (PMID 17014948)
- Il13, Il17a, Il4 (PMID 22842586)
- Cyp1b1 (PMID 10402558)
- Cyp3a11 (PMID 26558459)
- Cyp4a10 (PMID 32320717)

Piperonyl Butoxide results in increased expression of protein:
- Ifng, Il4, Il6 (PMID 22842586)
- Orm1, Orm2 (PMID 20025956)
- Cyp1a1 (PMID 8722114)
- Cyp1a2 (PMID 9233375)

Piperonyl Butoxide results in decreased expression of mRNA:
- Ccnc, Xrcc1 (PMID 17014948)
- Cyp7b1 (PMID 30572783)
- Gli1 (PMID 31642701)
- Ptch1 (PMID 39255949)

Piperonyl Butoxide results in increased phosphorylation of protein:
- Atf2, Jun (PMID 18228000)

Piperonyl Butoxide results in increased activity of protein:
- Nfe2l2, Nr1i3 (PMID 30203046)

Piperonyl Butoxide results in decreased activity of protein:
- Ahr (PMID 30203046)

Piperonyl Butoxide affects the expression of mRNA:
- Xrcc5 (PMID 17014948)

Interactions in context:
- [Piperonyl Butoxide co-treated with Diethylnitrosamine] results in increased expression of ABCC3 mRNA (PMID 19690152)
- [Piperonyl Butoxide co-treated with Diethylnitrosamine] results in increased expression of ABCC4 mRNA (PMID 19690152)
- [Piperonyl Butoxide co-treated with Diethylnitrosamine] affects the methylation of ABR gene (PMID 23968726)
- [NR1I2 gene mutant form affects the susceptibility to Piperonyl Butoxide] which results in increased expression of ACOX1 mRNA (PMID 32320717)
- [NR1I3 gene mutant form affects the susceptibility to Piperonyl Butoxide] which results in increased expression of ACOX1 mRNA (PMID 32320717)
- [Piperonyl Butoxide co-treated with Diethylnitrosamine] affects the methylation of ACTN3 gene (PMID 23968726)
- [Piperonyl Butoxide co-treated with Diethylnitrosamine] results in increased expression of AHR mRNA (PMID 19690152)
- [Piperonyl Butoxide co-treated with Diethylnitrosamine] affects the methylation of AP1M1 gene (PMID 23968726)
- [Piperonyl Butoxide co-treated with Diethylnitrosamine] affects the methylation of ARAP1 gene (PMID 23968726)
- [Piperonyl Butoxide co-treated with Diethylnitrosamine] affects the methylation of ARSB gene (PMID 23968726)
- [Piperonyl Butoxide co-treated with Diethylnitrosamine] affects the methylation of ART1 gene (PMID 23968726)
- [Diethylnitrosamine co-treated with Piperonyl Butoxide] results in increased expression of ATF2 mRNA (PMID 19690152)
- [Diethylnitrosamine co-treated with Piperonyl Butoxide] results in increased expression of ATF3 mRNA (PMID 19690152)
- [Piperonyl Butoxide co-treated with Diethylnitrosamine] affects the methylation of BAG4 gene (PMID 23968726)
- [Piperonyl Butoxide co-treated with Diethylnitrosamine] affects the methylation of BAHD1 gene (PMID 23968726)
- [Piperonyl Butoxide co-treated with Diethylnitrosamine] affects the methylation of BCOR gene (PMID 23968726)
- [Piperonyl Butoxide co-treated with Diethylnitrosamine] affects the methylation of BPIFB4 gene (PMID 23968726)
- [Piperonyl Butoxide co-treated with Diethylnitrosamine] affects the methylation of C1QTNF3 gene (PMID 23968726)
- [Piperonyl Butoxide co-treated with Diethylnitrosamine] affects the methylation of CAMK2A gene (PMID 23968726)
- [Piperonyl Butoxide co-treated with Diethylnitrosamine] affects the methylation of CAPG gene (PMID 23968726)
- [Piperonyl Butoxide co-treated with Diethylnitrosamine] affects the methylation of CARS1 gene (PMID 23968726)
- [Piperonyl Butoxide co-treated with Diethylnitrosamine] affects the methylation of CASKIN1 gene (PMID 23968726)
- [Piperonyl Butoxide co-treated with Diethylnitrosamine] affects the methylation of CATSPERG2 gene (PMID 23968726)
- [Piperonyl Butoxide co-treated with Diethylnitrosamine] affects the methylation of CBARP gene (PMID 23968726)
- [Piperonyl Butoxide co-treated with Diethylnitrosamine] affects the methylation of CCDC33 gene (PMID 23968726)
- [Diethylnitrosamine co-treated with Piperonyl Butoxide] results in increased expression of CCND1 mRNA (PMID 19690152, 20101389)
- [Piperonyl Butoxide co-treated with Diethylnitrosamine] affects the methylation of CD37 gene (PMID 23968726)
- [Piperonyl Butoxide co-treated with Diethylnitrosamine] affects the methylation of CDC34 gene (PMID 23968726)
- [Piperonyl Butoxide co-treated with Diethylnitrosamine] affects the methylation of CDC42BPB gene (PMID 23968726)
- [Piperonyl Butoxide co-treated with Diethylnitrosamine] affects the methylation of CGN gene (PMID 23968726)
- [Piperonyl Butoxide co-treated with Diethylnitrosamine] affects the methylation of CHAMP1 gene (PMID 23968726)
- [Piperonyl Butoxide co-treated with Diethylnitrosamine] affects the methylation of CHST12 gene (PMID 23968726)
- [Piperonyl Butoxide co-treated with Diethylnitrosamine] affects the methylation of CLDN15 gene (PMID 23968726)
- [Piperonyl Butoxide co-treated with Diethylnitrosamine] affects the expression of and affects the localization of CMTM6 protein (PMID 23968726)
- [Piperonyl Butoxide co-treated with Diethylnitrosamine] affects the methylation of CMTM6 gene (PMID 23968726)
- [Piperonyl Butoxide co-treated with Diethylnitrosamine] affects the methylation of COL26A1 gene (PMID 23968726)
- [Piperonyl Butoxide co-treated with Diethylnitrosamine] affects the methylation of COMMD3 gene (PMID 23968726)
- [Diethylnitrosamine co-treated with Piperonyl Butoxide] results in increased expression of CYP1A1 mRNA (PMID 19690152, 20101389)
- [Piperonyl Butoxide co-treated with Cycloheximide] results in increased expression of CYP1A1 mRNA (PMID 9233375)
- [Diethylnitrosamine co-treated with Piperonyl Butoxide] results in increased expression of CYP2A5 mRNA (PMID 19690152, 20101389)
- [Piperonyl Butoxide co-treated with Diethylnitrosamine] affects the methylation of CYP2A5 gene (PMID 23968726)
- [Diethylnitrosamine co-treated with Piperonyl Butoxide] results in increased expression of CYP2B10 mRNA (PMID 19690152, 20101389)
- [Piperonyl Butoxide co-treated with Diethylnitrosamine] results in increased expression of CYP2B5 mRNA (PMID 19690152)
- [Diethylnitrosamine co-treated with Piperonyl Butoxide] results in increased expression of CYP2B9 mRNA (PMID 19690152)
- [Piperonyl Butoxide co-treated with Diethylnitrosamine] affects the methylation of DEFB41 gene (PMID 23968726)
- [Piperonyl Butoxide co-treated with Diethylnitrosamine] affects the methylation of DENND4A gene (PMID 23968726)
- [Piperonyl Butoxide co-treated with Diethylnitrosamine] affects the methylation of DMRT1 gene (PMID 23968726)
- [Diethylnitrosamine co-treated with Piperonyl Butoxide] results in increased expression of E2F1 mRNA (PMID 20101389)
- [Piperonyl Butoxide co-treated with Diethylnitrosamine] affects the methylation of EFNA3 gene (PMID 23968726)
- [Diethylnitrosamine co-treated with Piperonyl Butoxide] results in decreased expression of EGFR mRNA (PMID 20101389)
- [Piperonyl Butoxide co-treated with Diethylnitrosamine] affects the methylation of EPB41 gene (PMID 23968726)
- [Piperonyl Butoxide co-treated with Diethylnitrosamine] affects the methylation of EXOC2 gene (PMID 23968726)
- [Piperonyl Butoxide co-treated with Diethylnitrosamine] affects the methylation of FBXW17 gene (PMID 23968726)
- [Piperonyl Butoxide co-treated with Diethylnitrosamine] affects the methylation of FGF1 gene (PMID 23968726)
- [Piperonyl Butoxide co-treated with Diethylnitrosamine] affects the methylation of FLYWCH1 gene (PMID 23968726)
- [Piperonyl Butoxide co-treated with Diethylnitrosamine] results in increased expression of FOS mRNA (PMID 19690152)
- [Piperonyl Butoxide co-treated with Diethylnitrosamine] affects the methylation of GALNT2 gene (PMID 23968726)
- Piperonyl Butoxide affects the reaction [PTCH1 protein affects the expression of GLI1 protein] (PMID 31642701)
- Piperonyl Butoxide inhibits the reaction [SMO protein results in increased expression of GLI1 protein] (PMID 31642701)
- SAG compound affects the reaction [Piperonyl Butoxide affects the reaction [PTCH1 protein affects the expression of GLI1 protein]] (PMID 31642701)
- [Piperonyl Butoxide co-treated with Diethylnitrosamine] affects the methylation of GSPT1 gene (PMID 23968726)
- [Piperonyl Butoxide co-treated with Diethylnitrosamine] affects the methylation of GSTM4 gene (PMID 23968726)
- [Piperonyl Butoxide co-treated with Diethylnitrosamine] affects the methylation of H2-M10.4 gene (PMID 23968726)
- [Piperonyl Butoxide co-treated with Diethylnitrosamine] affects the methylation of HPCAL4 gene (PMID 23968726)
- [Piperonyl Butoxide co-treated with Diethylnitrosamine] affects the methylation of HS3ST3A1 gene (PMID 23968726)
- [Piperonyl Butoxide co-treated with Diethylnitrosamine] affects the methylation of HSCB gene (PMID 23968726)
- [Piperonyl Butoxide co-treated with Diethylnitrosamine] affects the methylation of HTR6 gene (PMID 23968726)
- [Piperonyl Butoxide co-treated with Diethylnitrosamine] affects the methylation of ICAM1 gene (PMID 23968726)
- [Piperonyl Butoxide co-treated with Diethylnitrosamine] affects the methylation of IGSF9 gene (PMID 23968726)
- [Piperonyl Butoxide co-treated with Diethylnitrosamine] affects the methylation of IHH gene (PMID 23968726)
- [Piperonyl Butoxide co-treated with Diethylnitrosamine] affects the methylation of IL13 gene (PMID 23968726)
- [Piperonyl Butoxide co-treated with Diethylnitrosamine] affects the methylation of ITGAX gene (PMID 23968726)
- [Piperonyl Butoxide co-treated with Diethylnitrosamine] results in increased expression of JUN mRNA (PMID 19690152)
- [Piperonyl Butoxide co-treated with Diethylnitrosamine] affects the methylation of KCNG4 gene (PMID 23968726)
- [Piperonyl Butoxide co-treated with Diethylnitrosamine] affects the methylation of KCNJ9 gene (PMID 23968726)
- [Piperonyl Butoxide co-treated with Diethylnitrosamine] affects the methylation of KCNQ1 gene (PMID 23968726)
- [Piperonyl Butoxide co-treated with Diethylnitrosamine] affects the methylation of KIF26B gene (PMID 23968726)
- [Diethylnitrosamine co-treated with Piperonyl Butoxide] results in increased expression of KRT18 protein (PMID 20101389)
- [Piperonyl Butoxide co-treated with Diethylnitrosamine] affects the methylation of KRT73 gene (PMID 23968726)
- [Diethylnitrosamine co-treated with Piperonyl Butoxide] results in increased expression of KRT8 protein (PMID 20101389)
- [Piperonyl Butoxide co-treated with Diethylnitrosamine] affects the methylation of LRRC42 gene (PMID 23968726)
- [Piperonyl Butoxide co-treated with Diethylnitrosamine] affects the methylation of LRRC52 gene (PMID 23968726)
- [Piperonyl Butoxide co-treated with Diethylnitrosamine] affects the methylation of LSP1 gene (PMID 23968726)
- [Piperonyl Butoxide co-treated with Diethylnitrosamine] affects the methylation of LTBP4 gene (PMID 23968726)
- [Piperonyl Butoxide co-treated with Diethylnitrosamine] affects the methylation of MACROD1 gene (PMID 23968726)
- [Piperonyl Butoxide co-treated with Diethylnitrosamine] affects the methylation of MAGED2 gene (PMID 23968726)
- [Piperonyl Butoxide co-treated with Diethylnitrosamine] affects the methylation of MAP1S gene (PMID 23968726)
- [Piperonyl Butoxide co-treated with Diethylnitrosamine] affects the methylation of MYBPC3 gene (PMID 23968726)
- [Diethylnitrosamine co-treated with Piperonyl Butoxide] results in increased expression of MYC mRNA (PMID 20101389)
- [Piperonyl Butoxide co-treated with Diethylnitrosamine] results in increased expression of MYC mRNA (PMID 19690152)
- [Piperonyl Butoxide co-treated with Diethylnitrosamine] affects the methylation of NAA11 gene (PMID 23968726)
- [Piperonyl Butoxide co-treated with Diethylnitrosamine] affects the methylation of NCAPD3 gene (PMID 23968726)
- [Piperonyl Butoxide co-treated with Diethylnitrosamine] results in increased expression of NFE2L2 mRNA (PMID 19690152)
- [Piperonyl Butoxide co-treated with Diethylnitrosamine] affects the methylation of NHERF1 gene (PMID 23968726)
- [Piperonyl Butoxide co-treated with Diethylnitrosamine] affects the methylation of NHLH2 gene (PMID 23968726)
- [Piperonyl Butoxide co-treated with Diethylnitrosamine] affects the methylation of NISCH gene (PMID 23968726)
- [Piperonyl Butoxide co-treated with Diethylnitrosamine] affects the methylation of NMNAT2 gene (PMID 23968726)
- [Piperonyl Butoxide co-treated with Diethylnitrosamine] affects the methylation of NOD1 gene (PMID 23968726)
- [Diethylnitrosamine co-treated with Piperonyl Butoxide] results in increased expression of NQO1 mRNA (PMID 20101389)
- [Piperonyl Butoxide co-treated with Diethylnitrosamine] results in increased expression of NQO1 mRNA (PMID 19690152)
- [Piperonyl Butoxide co-treated with Diethylnitrosamine] affects the methylation of NR1H2 gene (PMID 23968726)
- NR1I2 gene mutant form affects the susceptibility to Piperonyl Butoxide (PMID 32320717)
- NR1I3 gene mutant form affects the susceptibility to Piperonyl Butoxide (PMID 32320717)
- NR1I3 protein affects the susceptibility to Piperonyl Butoxide (PMID 26558459)
- [Diethylnitrosamine co-treated with Piperonyl Butoxide] results in decreased expression of OGG1 mRNA (PMID 20101389)
- [Piperonyl Butoxide co-treated with Diethylnitrosamine] affects the methylation of OR10AA3 gene (PMID 23968726)
- [Piperonyl Butoxide co-treated with Diethylnitrosamine] affects the methylation of OR51K2 gene (PMID 23968726)
- [Piperonyl Butoxide co-treated with Diethylnitrosamine] affects the methylation of OR5AU1 gene (PMID 23968726)
- [Piperonyl Butoxide co-treated with Diethylnitrosamine] affects the methylation of OR6B13 gene (PMID 23968726)
- [Piperonyl Butoxide co-treated with Diethylnitrosamine] affects the methylation of OR8S8 gene (PMID 23968726)
- [Piperonyl Butoxide co-treated with Diethylnitrosamine] affects the methylation of OR9S15 gene (PMID 23968726)
- [Piperonyl Butoxide co-treated with Diethylnitrosamine] affects the methylation of PANX2 gene (PMID 23968726)
- [Piperonyl Butoxide co-treated with Diethylnitrosamine] affects the methylation of PAQR6 gene (PMID 23968726)
- [Piperonyl Butoxide co-treated with Diethylnitrosamine] affects the methylation of PASK gene (PMID 23968726)
- [Diethylnitrosamine co-treated with Piperonyl Butoxide] results in increased expression of PCNA protein (PMID 20101389)
- [Piperonyl Butoxide co-treated with Diethylnitrosamine] affects the methylation of PCNT gene (PMID 23968726)
- [Piperonyl Butoxide co-treated with Diethylnitrosamine] affects the methylation of PLA2G5 gene (PMID 23968726)
- [Piperonyl Butoxide co-treated with Diethylnitrosamine] affects the methylation of PLEC gene (PMID 23968726)
- [Piperonyl Butoxide co-treated with Diethylnitrosamine] affects the methylation of PLEKHO1 gene (PMID 23968726)
- [Piperonyl Butoxide co-treated with Diethylnitrosamine] affects the methylation of PLOD3 gene (PMID 23968726)
- [Piperonyl Butoxide co-treated with Diethylnitrosamine] affects the methylation of POLRMT gene (PMID 23968726)
- [Diethylnitrosamine co-treated with Piperonyl Butoxide] results in increased expression of POR mRNA (PMID 19690152, 20101389)
- [Piperonyl Butoxide co-treated with Diethylnitrosamine] results in increased expression of POR mRNA (PMID 19690152)
- [Piperonyl Butoxide co-treated with Diethylnitrosamine] affects the methylation of POU2F2 gene (PMID 23968726)
- [Piperonyl Butoxide co-treated with Diethylnitrosamine] affects the methylation of POU5F1 gene (PMID 23968726)
- [Piperonyl Butoxide co-treated with Diethylnitrosamine] affects the methylation of PRPF8 gene (PMID 23968726)
- [Piperonyl Butoxide co-treated with Diethylnitrosamine] affects the methylation of PRRC2B gene (PMID 23968726)
- [Piperonyl Butoxide co-treated with Diethylnitrosamine] affects the methylation of PTPN21 gene (PMID 23968726)
- [Piperonyl Butoxide co-treated with Diethylnitrosamine] affects the methylation of R74862 gene (PMID 23968726)
- [Piperonyl Butoxide co-treated with Diethylnitrosamine] affects the methylation of RASAL3 gene (PMID 23968726)
- [Piperonyl Butoxide co-treated with Diethylnitrosamine] affects the methylation of RBMY1A1 gene (PMID 23968726)
- [Piperonyl Butoxide co-treated with Diethylnitrosamine] affects the methylation of RHOX9 gene (PMID 23968726)
- [Piperonyl Butoxide co-treated with Diethylnitrosamine] affects the methylation of RIN3 gene (PMID 23968726)
- [Piperonyl Butoxide co-treated with Diethylnitrosamine] affects the methylation of RNF123 gene (PMID 23968726)
- [Piperonyl Butoxide co-treated with Diethylnitrosamine] affects the methylation of RTF2 gene (PMID 23968726)
- [Piperonyl Butoxide co-treated with Diethylnitrosamine] affects the methylation of SCAMP4 gene (PMID 23968726)
- [Piperonyl Butoxide co-treated with Diethylnitrosamine] affects the methylation of SCN4A gene (PMID 23968726)
- [Piperonyl Butoxide co-treated with Diethylnitrosamine] affects the methylation of SEMA3B gene (PMID 23968726)
- [Piperonyl Butoxide co-treated with Diethylnitrosamine] affects the methylation of SERPINA3M gene (PMID 23968726)
- [Piperonyl Butoxide co-treated with Diethylnitrosamine] affects the methylation of SESN1 gene (PMID 23968726)
- [Piperonyl Butoxide co-treated with Diethylnitrosamine] affects the methylation of SH3D21 gene (PMID 23968726)
- [Piperonyl Butoxide co-treated with Diethylnitrosamine] affects the methylation of SLC13A2 gene (PMID 23968726)
- [Piperonyl Butoxide co-treated with Diethylnitrosamine] affects the methylation of SLC22A18 gene (PMID 23968726)
- [Piperonyl Butoxide co-treated with Diethylnitrosamine] affects the methylation of SLC24A5 gene (PMID 23968726)
- [Piperonyl Butoxide co-treated with Diethylnitrosamine] affects the methylation of SLC26A9 gene (PMID 23968726)
- [Piperonyl Butoxide co-treated with Diethylnitrosamine] affects the methylation of SPEN gene (PMID 23968726)
- [Piperonyl Butoxide co-treated with Diethylnitrosamine] affects the methylation of SSC5D gene (PMID 23968726)
- [Piperonyl Butoxide co-treated with Diethylnitrosamine] affects the methylation of SSTR4 gene (PMID 23968726)
- [Piperonyl Butoxide co-treated with Diethylnitrosamine] affects the methylation of ST6GALNAC6 gene (PMID 23968726)
- [Piperonyl Butoxide co-treated with Diethylnitrosamine] affects the methylation of TENM2 gene (PMID 23968726)
